Organism: Oryctolagus cuniculus
Source: PhosphoSitePlus kinase-substrate dataset
Notation: residue and position, then seven residues on each side, with modifiable residues in lower case

Substrates (1):
- SLC9A3 (solute carrier family 9 member A3): S719 KERELELsDPEEAPD (in vitro, human kinase)

Kinase: CSNK2B (casein kinase 2 beta)
